RHEA:82471: a N-[omega-(9R,10R)-epoxy-(13R)-hydroxy-(11E)-octadecenoyloxy]-acylsphing-4E-enine + NAD(+) = a N-[omega-(9R,10R)-epoxy-13-oxo-(11E)-octadecenoyloxy]-acylsphing-4E-enine + NADH + H(+)

Left side:
- a N-[omega-(9R,10R)-epoxy-(13R)-hydroxy-(11E)-octadecenoyloxy]-acylsphing-4E-enine [N-[ω-(9R,10R)-epoxy-(13R)-hydroxy-(11E)-octadecenoyloxy]sphing-4-enine]: CHEBI:77891; formula C37H67NO7R, charge 0; SMILES CCCCCCCCCCCCC/C=C/[C@@H](O)[C@H](CO)NC(=O)*OC(=O)CCCCCCC[C@H]1O[C@@H]1/C=C/[C@H](O)CCCCC
- NAD(+) [NAD(1−)]: CHEBI:57540; formula C21H26N7O14P2, charge -1; SMILES NC(=O)c1ccc[n+]([C@@H]2O[C@H](COP(=O)([O-])OP(=O)([O-])OC[C@H]3O[C@@H](n4cnc5c(N)ncnc54)[C@H](O)[C@@H]3O)[C@@H](O)[C@H]2O)c1
Right side:
- a N-[omega-(9R,10R)-epoxy-13-oxo-(11E)-octadecenoyloxy]-acylsphing-4E-enine [N-[ω-(9R,10R)-epoxy-13-keto-(11E)-octadecenoyloxy]sphing-4-enine]: CHEBI:77892; formula C37H65NO7R, charge 0; SMILES CCCCCCCCCCCCC/C=C/[C@@H](O)[C@H](CO)NC(=O)*OC(=O)CCCCCCC[C@H]1O[C@@H]1/C=C/C(=O)CCCCC
- NADH [NADH(2−)]: CHEBI:57945; formula C21H27N7O14P2, charge -2; SMILES NC(=O)C1=CN([C@@H]2O[C@H](COP(=O)([O-])OP(=O)([O-])OC[C@H]3O[C@@H](n4cnc5c(N)ncnc54)[C@H](O)[C@@H]3O)[C@@H](O)[C@H]2O)C=CC1
- H(+) [hydron]: CHEBI:15378; formula H, charge 1; SMILES [H+]
Reaction SMILES (left to right): CCCCCCCCCCCCC/C=C/[C@@H](O)[C@H](CO)NC(=O)*OC(=O)CCCCCCC[C@H]1O[C@@H]1/C=C/[C@H](O)CCCCC.NC(=O)C1=CC=C[N+]([C@@H]2O[C@H](COP(=O)([O-])OP(=O)([O-])OC[C@H]3O[C@@H](N4C=NC5=C4N=CN=C5N)[C@H](O)[C@@H]3O)[C@@H](O)[C@H]2O)=C1>>CCCCCCCCCCCCC/C=C/[C@@H](O)[C@H](CO)NC(=O)*OC(=O)CCCCCCC[C@H]1O[C@@H]1/C=C/C(=O)CCCCC.NC(=O)C1=CN([C@@H]2O[C@H](COP(=O)([O-])OP(=O)([O-])OC[C@H]3O[C@@H](N4C=NC5=C4N=CN=C5N)[C@H](O)[C@@H]3O)[C@@H](O)[C@H]2O)C=CC1.[H+]
Status: approved, chemically balanced.

Enzymes curated in Swiss-Prot (3 proteins, 3 organisms):
- Homo sapiens (Human): SDR9C7, Short-chain dehydrogenase/reductase family 9C member 7 (Q8NEX9; physiological direction left-to-right; experimental; PMID:31671075)
- Bos taurus (Bovine): SDR9C7, Short-chain dehydrogenase/reductase family 9C member 7 (A4IFM3; physiological direction left-to-right; by similarity)
- Mus musculus (Mouse): Sdr9c7, Short-chain dehydrogenase/reductase family 9C member 7 (Q8K3P0; physiological direction left-to-right; by similarity)

Literature: PMID:31671075
